Left side:
- (R)-2-hydroxyglutarate [(R)-2-hydroxyglutarate(2−)]: CHEBI:15801; formula C5H6O5, charge -2; SMILES O=C([O-])CC[C@@H](O)C(=O)[O-]
- NADP(+) [NADP(3−)]: CHEBI:58349; formula C21H25N7O17P3, charge -3; SMILES NC(=O)c1ccc[n+]([C@@H]2O[C@H](COP(=O)([O-])OP(=O)([O-])OC[C@H]3O[C@@H](n4cnc5c(N)ncnc54)[C@H](OP(=O)([O-])[O-])[C@@H]3O)[C@@H](O)[C@H]2O)c1
Right side:
- 2-oxoglutarate [2-oxoglutarate(2−)]: CHEBI:16810; formula C5H4O5, charge -2; SMILES O=C([O-])CCC(=O)C(=O)[O-]
- NADPH [NADPH(4−)]: CHEBI:57783; formula C21H26N7O17P3, charge -4; SMILES NC(=O)C1=CN([C@@H]2O[C@H](COP(=O)([O-])OP(=O)([O-])OC[C@H]3O[C@@H](n4cnc5c(N)ncnc54)[C@H](OP(=O)([O-])[O-])[C@@H]3O)[C@@H](O)[C@H]2O)C=CC1
- H(+) [hydron]: CHEBI:15378; formula H, charge 1; SMILES [H+]
Reaction SMILES (left to right): O=C([O-])CC[C@@H](O)C(=O)[O-].NC(=O)C1=CC=C[N+]([C@@H]2O[C@H](COP(=O)([O-])OP(=O)([O-])OC[C@H]3O[C@@H](N4C=NC5=C4N=CN=C5N)[C@H](OP(=O)([O-])[O-])[C@@H]3O)[C@@H](O)[C@H]2O)=C1>>O=C([O-])CCC(=O)C(=O)[O-].NC(=O)C1=CN([C@@H]2O[C@H](COP(=O)([O-])OP(=O)([O-])OC[C@H]3O[C@@H](N4C=NC5=C4N=CN=C5N)[C@H](OP(=O)([O-])[O-])[C@@H]3O)[C@@H](O)[C@H]2O)C=CC1.[H+]
Status: approved, chemically balanced.

Enzymes curated in Swiss-Prot (14 proteins, 9 organisms):
- Homo sapiens (Human): IDH1, Isocitrate dehydrogenase [NADP] cytoplasmic (O75874; physiological direction right-to-left; experimental; PMID:19935646, PMID:28263965); IDH2, Isocitrate dehydrogenase [NADP], mitochondrial (P48735; physiological direction right-to-left; experimental; PMID:28263965)
- Bos taurus (Bovine): IDH2, Isocitrate dehydrogenase [NADP], mitochondrial (Q04467; physiological direction right-to-left; by similarity); IDH1, Isocitrate dehydrogenase [NADP] cytoplasmic (Q9XSG3; physiological direction right-to-left; by similarity)
- Microtus mexicanus (Mexican vole): IDH1, Isocitrate dehydrogenase [NADP] cytoplasmic (Q9Z2K9; physiological direction right-to-left; by similarity)
- Microtus ochrogaster (Prairie vole): IDH1, Isocitrate dehydrogenase [NADP] cytoplasmic (Q9Z2K8; physiological direction right-to-left; by similarity)
- Mus musculus (Mouse): Idh1, Isocitrate dehydrogenase [NADP] cytoplasmic (O88844; physiological direction right-to-left; by similarity); Idh2, Isocitrate dehydrogenase [NADP], mitochondrial (P54071; physiological direction right-to-left; by similarity)
- Ovis aries (Sheep): IDH1, Isocitrate dehydrogenase [NADP] cytoplasmic (Q6XUZ5; physiological direction right-to-left; by similarity)
- Pongo abelii (Sumatran orangutan) (Pongo pygmaeus abelii): IDH1, Isocitrate dehydrogenase [NADP] cytoplasmic (Q5R9C5; physiological direction right-to-left; by similarity)
- Rattus norvegicus (Rat): Idh1, Isocitrate dehydrogenase [NADP] cytoplasmic (P41562; physiological direction right-to-left; by similarity); Idh2, Isocitrate dehydrogenase [NADP], mitochondrial (P56574; physiological direction right-to-left; by similarity)
- Sus scrofa (Pig): IDH1, Isocitrate dehydrogenase [NADP] cytoplasmic (P20304; physiological direction right-to-left; by similarity); IDH2, Isocitrate dehydrogenase [NADP], mitochondrial (P33198; physiological direction right-to-left; by similarity)

Literature: PMID:19935646

These participants make up RHEA:51192: (R)-2-hydroxyglutarate + NADP(+) = 2-oxoglutarate + NADPH + H(+)
Gene Ontology function: GO:0051990 (R)-2-hydroxyglutarate dehydrogenase activity
Cross-references: Reactome R-HSA-880053.3
Specific form of: (R)-2-hydroxyglutarate + A = 2-oxoglutarate + AH2 (RHEA:38295); 2-hydroxyglutarate + NADP(+) = 2-oxoglutarate + NADPH + H(+) (RHEA:52308)
